# MAC1 regulon

Organism: Saccharomyces cerevisiae S288c
Source: YEASTRACT+
Targets: 1273 genes: 153 with DNA binding evidence, 1158 with expression evidence, 38 with both
Sign: positive means that the factor raises the gene's expression

DNA footprinting (direct evidence; Gross 2000, PMID 10922376). Strain S288c. Condition: low copper complete medium. Genes negatively regulated (2):
ZRT1, ZRT2

DNA footprinting (direct evidence; Gross 2000, PMID 10922376). Strain S288c. Condition: CM medium. Genes positively regulated (1):
HNM1

Chip-on-chip (direct evidence; Harbison 2004, PMID 15343339). Strain S288c. Genes bound (9):
MAL33, PMP1, PRP9, DPL1, LSB1, YGR137W, PRM5, HIS5, AFG2

DNA footprinting (direct evidence; Keller 2005, PMID 16278453). Strain S288c. Condition: SC medium 0,3mM CuSO4. Genes negatively regulated (1):
HNM1

DNA footprinting (direct evidence; Keller 2005, PMID 16278453). Strain S288c. Genes bound (1):
CUP1-1

ChIP (direct evidence; Keller 2005, PMID 16278453). Strain S288c. Condition: SC medium 0,3mM CuSO4. Genes bound (2):
FRE1, CTR3

Chip-on-chip (direct evidence; Workman 2006, PMID 16709784). Strain S288c. Genes bound (6):
FTR1, LSM5, CRR1, FRE1, CUP9, CTR1

ChIP (direct evidence; Wood 2009, PMID 18977757). Strain S288c. Condition: Cells were grown for 3 h to mid-log phase in YPD medium and treated with 500 ?m BCS for 15 min. Genes bound (1):
HNM1

ChIP (direct evidence; Liu 2012, PMID 22445756). Strain S288c. Condition: Copper depletion. Genes bound (1):
CTR2

DNA footprinting (direct evidence; Dong 2013, PMID 23959798). Strain S288c. Condition: SD medium. Genes positively regulated (1):
CTR1

ChIP (direct evidence; Nasuno 2014, PMID 25423296). Strain S288c. Condition: 100 microM SNAP (S-nitroso-N-acetylpenicillamine). Genes bound (2):
FRE1, CTR1

ChIP (direct evidence; Voutsina 2019, PMID 30689022). Strain FT5. Condition: FT5; SC medium with copper (CTR1 repression); 30.C; early-log phase. Genes bound (1):
CTR1

ChIP (direct evidence; Voutsina 2019, PMID 30689022). Strain FT5. Condition: FT5; SC medium (non-inducing); 30.C; early-log phase. Genes bound (1):
CTR1

ChIP (direct evidence; Voutsina 2019, PMID 30689022). Strain FT5. Condition: FT5; SC medium (shifted-inducing, copper); 30.C; early-log phase. Genes bound (1):
CTR1

RT-PCR - WT vs. TF mutant (direct evidence; James Theoga Raj 2019, PMID 30760525). Strain BY4742. Condition: SD medium. Genes bound (1):
BNA2

DNA footprinting (direct evidence; Labbé 1997, PMID 9188496). Strain S288c. Genes bound (1):
CTR3

lacZ - wt vs mutant promoter sequence (direct evidence; Martins 1998, PMID 9726978). Strain S288c. Condition: No copper. Genes positively regulated (1):
HNM1

DNA footprinting (direct evidence; Martins 1998, PMID 9726978). Strain S288c. Condition: Minimal medium; mid-log phase. Genes positively regulated (1):
FRE1

lacZ - wt vs mutant promoter sequence (direct evidence; Martins 1998, PMID 9726978). Strain S288c. Condition: 30 ?Mbathocuproine disulfonate. Genes positively regulated (1):
FRE7

Chip-on-chip (direct evidence; Lee 2002, PMID 12399584). Strain S288c. Condition: YPD medium; mid-log phase. Genes bound (89):
PHO89, RRP7, PMP1, YCR025C, YDL129W, UBX3, NPC2, TGL2, TPS2, PPH3, UME6, MSS4, OMS1, TMA20, FTR1, LSM5, DSD1, XRN1, MRM2, CDC20, PRE9, LSB1, YGR137W, COQ6, GND2,
LAM1, EGD2, MDM31, VHS2, SDP1, HOS4, YIL102C, YJL218W, REE1, DAS1, RPA34, UTR1, AIM25, OAC1, YKL063C, YLL059C, SEN2, YLR123C, CRR1, FRE1, VIP1, RGM1, FET4, YMR320W, NRD1,
RAD50, PHO23, YNL017C, PUB1, YOL153C, FRE7, TRM10, YOL079W, YOR111W, VIK1, CUP9, CDC60, VTC3, RPN7, RPC40, DBF20, AXL1, YPR123C, CTR1, YLH47, KRE6, YPR170C, FUN26, SWD1, SWH1,
YAR069C, EDE1, POP8, UBX6, YAR009C, SNR190, YLR035C-A, YLR410W-A, YLR410W-B, TGA1, YNCP0018C, YNCP0023W, YNCG0011W, YNCG0046W

Chip-on-chip (direct evidence; Harbison 2004, PMID 15343339). Strain S288c. Condition: YPD medium; mid-log phase. Genes bound (42):
YCR025C, VCX1, TGL2, FTR1, LSM5, MRM2, RPL1B, COQ6, GND2, EGD2, MDM31, HOS4, RPA34, UTR1, ISY1, AIM25, CRR1, FRE1, FET4, YMR320W, NRD1, RAD50, PHO23, YNL017C, PUB1,
FRE7, VIK1, YPL251W, RPL7B, CUP9, VTC3, CTF19, YPR123C, CTR1, YLH47, GPH1, FUN26, UBX6, YAR009C, YLR035C-A, YLR410W-A, YLR410W-B

ChIP-exo (direct evidence; Rossi 2021, PMID 33692541). Strain BY4741. Condition: YPD medium, 25.C. Genes bound (62):
TEF2, ICS2, AMN1, PCH2, MCX1, MAL33, YCR025C, GLT1, UGA3, DBP10, PRP9, GAL3, SNQ2, MRH1, CTH1, DIG2, GLY1, IES6, ARB1, PHM8, FTR1, LSM5, IRC7, CSS1, PRM5,
DJP1, FLO11, REE1, UTR1, ISY1, RSM7, YJR115W, YJR146W, HMS2, YKL097C, CWP2, YKL063C, YLR156W, CRR1, FRE1, VIP1, BUD22, YMR122C, NCW1, FET4, YMR320W, FRE7, PPQ1, AIM44, GIP3,
SSU1, TEF1, AXL1, CTR1, YPR127W, SKI3, SCO1, TYC1, YCR024C-B, LYS20, YLR156C-A, YPR159C-A

Microarray analysis - wt vs TF overexpression (indirect evidence; Gross 2000, PMID 10922376). Strain S288c. Condition: low copper complete medium. Genes positively regulated (13):
PHO5, VID24, IRC7, RPF1, PHO12, REE1, RRP14, BYE1, MHT1, FRE1, CTR3, HXT17, FRE7

 (Gross 2000, PMID 10922376). Strain S288c. Genes regulated, sign not stated (2):
CRR1, CTR1

 (Keller 2005, PMID 16278453). Strain S288c. Genes regulated, sign not stated (1):
CTR1

lacZ - wt vs TF mutant (indirect evidence; Wood 2009, PMID 18977757). Strain S288c. Condition: were grown to mid-log phase in synthetic complete media  treated with 100?M of the copper chelator BCS. Genes positively regulated (1):
CTR3

Microarray analysis - wt vs TF mutant (indirect evidence; Reimand 2010, PMID 20385592). Strain S288c. Condition: YPD medium; mid-log phase. Genes positively regulated (4):
YML009C-A, YMR158W-B, YDR034C-D, YGR161C-D

lacZ - wt vs TF mutant (indirect evidence; Heo 2010, PMID 20670216). Strain S288c. Condition: Copper treatment. Genes negatively regulated (1):
CTR1

RT-PCR - wt vs TF mutant (indirect evidence; Qi 2012, PMID 22683637). Strain S288c. Condition: Iron depletion. Genes positively regulated (1):
CTR2

RT-PCR - wt vs TF mutant (indirect evidence; Nasuno 2014, PMID 25423296). Strain S288c. Condition: 100 microM SNAP (S-nitroso-N-acetylpenicillamine). Genes positively regulated (2):
REE1, FRE7

Northern blot - wt vs TF overexpression (indirect evidence; Voutsina 2019, PMID 30689022). Strain FT5. Condition: FT5; SC medium 30.C; early-log phase. Genes negatively regulated (1):
CTR1

RT-PCR - wt vs. TF mutant (indirect evidence; James Theoga Raj 2019, PMID 30760525). Strain BY4742. Condition: SD medium. Genes negatively regulated (7):
BNA6, TNA1, BNA1, BNA2, BNA5, NRT1, BNA4

RT-PCR - wt vs. TF mutant (indirect evidence; James Theoga Raj 2019, PMID 30760525). Strain BY4742. Condition: SD medium. Genes positively regulated (3):
PHO12, PHO84, CTR1

RT-PCR - wt vs TF overexpression (indirect evidence; Yang 2019, PMID 30809273). Strain 1308. Condition: NO-treated biofilm cells. Genes positively regulated (6):
IRC7, REE1, FRE1, CTR3, FRE7, CTR1

RT-PCR - wt vs. TF mutant (indirect evidence; Yang 2019, PMID 30809273). Strain 1308. Condition: NO-treated biofilm cells. Genes positively regulated (6):
IRC7, REE1, FRE1, CTR3, FRE7, CTR1

Northern blot - wt vs TF mutant (indirect evidence; Jungmann 1993, PMID 8262047). Strain S288c. Condition: H2O2 treatment. Genes positively regulated (1):
CTT1

Northern blot - wt vs TF mutant (indirect evidence; Jungmann 1993, PMID 8262047). Strain S288c. Condition: YPD medium; mid-log phase. Genes positively regulated (1):
FRE1

 (Labbé 1997, PMID 9188496). Strain S288c. Genes regulated, sign not stated (2):
FRE1, CTR1

lacZ - wt vs TF mutant (indirect evidence; Yamaguchi-Iwai 1997, PMID 9211922). Strain S288c. Condition: presence of CuSO4. Genes positively regulated (1):
HNM1

Northern blot - wt vs TF mutant (indirect evidence; Yamaguchi-Iwai 1997, PMID 9211922). Strain S288c. Condition: presence of CuSO4. Genes positively regulated (1):
FRE1

 (Yamaguchi-Iwai 1997, PMID 9211922). Strain S288c. Genes regulated, sign not stated (1):
CTR1

Microarray analysis - WT vs TF Deletion (indirect evidence; Reimand 2010, PMID 20385592). Strain BY4741; S288C; R1158. Condition: Standard YPD conditions Dataset ewxtracted from The Longhorn Array Database (LAD). Transcription factor gene deletion. Genes positively regulated (177):
GRS1, OPY1, GPX2, PHO89, FUS1, YCR018C-A, PWP2, CDC39, YCR099C, CCT4, NAT1, YDR034C-A, KIN1, INO2, MTC5, CTH1, HEL2, RRP45, GIC2, YDR340W, SVF1, TRP4, MFA1, RAD23, GCD11,
VHR2, YCK3, YER138W-A, YFL068W, YFL067W, ALR2, EMP47, FET5, ACT1, STE2, YFL006W, VTC2, SAD1, UBP6, CDC14, TAF6, NSA1, AGA2, TIM21, YGR117C, YGR122C-A, ZPR1, APL6, SAY1, YRF1-3,
YHL050C, GPA1, ARG4, SMF2, DYS1, TRM5, YCK1, YHR145C, UTP9, RPN10, FLO5, YHR214W-A, YHR219W, YIL067C, YIL060W, BAR1, NUC1, ACO2, SET2, YJL009W, TOR1, BAT2, SAC1, RPT1, TCD2,
DRS1, RSC58, MLO50, PET309, DIP2, MAS1, TOS4, NOP56, MCM5, GAS2, REH1, VPS33, MAG2, CNA1, SST2, YRF1-4, AMD1, RAD52, YML003W, CDC5, UBC7, MSN2, UTP15, MUB1, RRB1,
MME1, DML1, ERG8, RRP5, RNA1, FAA4, DSK2, FCP1, YMR290W-A, YRF1-6, FOL1, KEX2, SRP1, IPI3, SKO1, NAF1, NMA111, DMA2, DBP6, YNR042W, AGA1, BDS1, HRP1, MCH4, WSC3,
NDJ1, MDM20, SIN3, BUB3, HIR2, WHI2, ETT1, UFE1, WTM2, MKK1, GCD1, RPN8, YTM1, NOP58, GNT1, PRO2, FRT1, MSC6, PRT1, MRS6, NDD1, YRF1-7, RTT10, TFB2, NOG1,
RGL1, TRM44, SWI1, PDH1, RPA135, NTO1, SEC8, ARO7, KRE6, YBL113C, YBL077W, PIN4, YBR075W, TEC1, MTR4, YAR009C, YDR316W-A, YDR365W-B, YIL080W, YLR035C-A, YML100W-A, YOR343W-B, YPL257W-B, YGR161W-B, YHR214C-B,
YJR029W, YPR158W-B

Microarray analysis - WT vs TF Deletion (indirect evidence; Reimand 2010, PMID 20385592). Strain BY4741; S288C; R1158. Condition: Standard YPD conditions Dataset ewxtracted from The Longhorn Array Database (LAD). Transcription factor gene deletion. Genes negatively regulated (95):
SSE2, SDS24, YCL042W, GLK1, HSP30, RPS14A, GYP7, RPP1B, YDL023C, GPD1, PST1, RPS13, YDR154C, YDR222W, PMP3, ATP5, RAD30, GRX2, GLC3, KRE29, HMF1, RGI1, SPI1, IGD1, COX4,
PRM8, CGR1, CWH41, PMC1, STF2, TPO2, YGR139W, RIE1, COS8, RPL40A, RPL16A, YIL102C, AIM19, NRE1, YIR043C, QCR8, YJL017W, VPS55, CYC1, TMH11, SFK1, RPL14A, HSP104, YPS3, TFS1,
NCW2, SYM1, GSY2, YLR297W, ATG33, COX8, COS3, NDI1, TSL1, ATP18, MSS1, RCH1, YMR084W, YMR103C, YPK2, PGM2, YKU80, NDE1, YMR181C, GAD1, COX7, RPL18B, BNI4, CHS1, YGP1,
YNL043C, CIT1, YNR066C, ATP19, LDS2, RPP2A, HRK1, MPD1, ATP15, VMA11, YPL142C, YDC1, SGF11, CIP1, YPR053C, SSA1, UIP3, ERD2, YRO2, TDH1

RNA-seq analysis - WT vs TF Deletion (indirect evidence; James Theoga Raj 2019, PMID 30760525). Strain BY4742. Condition: Grown in liquid synthetic minimal medium (YNB) with arginine at 30°C overnight, diluted and cultivated to mid-log phase before isolation of total RNA. 10 mM 3-amino-triazole (3AT) was added to cultures grown to mid-log phase for further 8 h. Transcription factor gene deletion. Genes regulated, sign not stated (903):
SEO1, FLO9, VPS15, FES1, CCZ1, ADH5, RTC2, YSW1, ARA1, APD1, AMN1, ARL1, SSE2, DTR1, YBR197C, BEM1, DER1, FTH1, MET8, YBR220C, ERT1, VVS1, SPO23, POP4, UBX7,
PAF1, DUG2, MRPL27, YBR292C, VBA2, SUL1, MAL31, YCL065W, CHA1, MIC10, KTA1, SPS22, POF1, PDI1, GID7, SRO9, FUS1, FRM2, BUD3, ILV6, CDC10, POL4, SLM5, NPP1, SNT1,
RRT12, IMG2, SRB8, YCR102C, ADH7, AAD3, LRG1, GDH2, NHP2, HEM3, RTN2, YDL199C, GGC1, ARF1, YDL186W, AIT1, PCL9, DLD1, PAR32, GLT1, DHH1, DMO2, NOP14, BPL1, RDI1,
STF1, IWR1, YDL114W, NDE2, MRK1, RAD59, YDL057W, YDL050C, KNH1, STP4, GPR1, MRX9, YDL026W, GPD1, GPM2, APC11, RMD1, RCR2, GAL3, SNQ2, GCV1, MRH1, YDR042C, BAP3, PAA1,
TPS2, RAD55, PDC2, AFR1, VTC5, UBC13, TMS1, FOB1, INO2, SAC6, VPS61, SAN1, KGD2, HSP42, NVJ3, UPS3, CPP2, SPR28, AMD2, PEX5, YDR248C, MET32, HSP78, DON1, TLD1,
PHM6, SSD1, GPI11, SUM1, HIM1, MRPL35, UTP4, GPI8, HXT7, YPQ2, GGA1, YPR1, SDH6, ARO10, COI1, NKP1, EFT2, RVS167, DIT2, DIT1, RRP17, SSN2, UTP6, STP1, SDC1,
VPS52, PLM2, LPP1, GNP1, SPS2, SPS1, QCR7, HSP31, FIT1, FDC1, YDR541C, SIT1, SOM1, PCM1, SDD1, AFG1, HYP2, MCM3, ECM10, BUD16, YEL028W, TIM9, VAB2, YEA4, NUG1,
TIR1, YAT2, FCY21, FCY22, ICL1, RGI1, TDA2, AIM9, UTP7, YER084W, LDM1, YER091C-A, PUP3, UBC6, SSA4, NUP157, MAM1, SPR6, DSE1, RSP5, PMD1, GLC7, MAG1, TMT1, YER187W,
YER188W, COS4, SNZ3, YFL040W, MIL1, RIM15, HAC1, GYP8, HSP12, YFL012W-A, YFL012W, HXT10, AUA1, CDC4, MSH4, YFR006W, YFR012W-A, GSY1, CSS2, PES4, RRT5, BNA6, RMD8, RPN12, IRC7,
HXK2, HFM1, YGL230C, MTC3, YGL204C, TPN1, YGL185C, STR3, MPT5, SPO74, YGL159W, AMS1, RRT6, GPI10, YGL138C, MET13, ARO5, MF(ALPHA)2, SGF73, MRH4, PYC1, DST1, YGL039W, PNC1, MIG1,
STT3, BIL2, ERG26, UGA1, YGR026W, GSC2, TIM21, CAX4, BUD9, NQM1, MUP1, SPR3, SPT4, VHT1, ROM1, YGR079W, PDC6, ASK10, YGR130C, FHN1, VPS62, BTN2, THI4, YGR153W, GTO1,
TIF4631, MSM1, TDA10, TOS2, AMA1, YGR226C, BNS1, PEX21, MPC3, SOL4, GND2, RAD2, TNA1, YGR266W, YGR273C, RTT102, SCW4, YOR1, COS8, DFP4, VMR1, SBP1, AIM17, SHU1, NEM1,
TIM10, ERG11, YSC83, ARG4, ECM12, MYO1, SLT2, YHR033W, SRB2, YHK8, RSC30, IRE1, RTC3, YNG2, HXT4, TRA1, GRE3, NDT80, ANS1, SPL2, ARO9, YHR138C, SPS100, CHS7, LAM1,
FMO1, RGD3, SSP1, PFS1, MDM31, PHO12, IMD2, SMU2, AIM20, ESL1, AXL2, VHS2, STH1, QDR1, RPI1, PRM5, SLM1, LYS12, SDS3, CAB2, SPO22, YIL067C, RNR3, PKP1, PRM2,
BCY1, ATG45, GAT4, DAL1, DAL4, DAL2, DCG1, DAL3, IRC24, GTT1, HXT9, YJL218W, LAA1, YJL195C, SOP4, ATG36, SET2, TPK1, JJJ2, PIR5, CIS3, FAR1, SSY5, INO1, SFH5,
ROQ1, SAG1, POL31, TDH2, BNA1, GEF1, TAH11, PTK2, CCT5, LIA1, OPI3, BNA2, YJR079W, YJR096W, YUH1, LIH1, DMO1, RSF2, STR2, DAN1, PGU1, AAD10, MCH2, SRY1, URA1,
OXP1, PEX1, FAT3, ASH1, YKL169C, ELF1, DBR1, AVT3, RPT1, APL2, RMA1, DGR2, OAC1, SBA1, ABF1, HAP4, YKL107W, SEG2, MBR1, MDH1, MSN4, NUP120, MDM35, LPX2, MAE1,
MAK11, PUT3, BYE1, PAP1, FPT1, YKR015C, IRS4, NTR2, SPO14, YKR033C, DAL80, YSR3, MET1, ECM4, SRL3, AYT1, MHT1, MMP1, HSU1, JLP1, YLL056C, YBT1, KNS1, PUF3, YEH1,
PSR1, COX17, MMM1, SPO75, ORC3, RTT109, THI73, IRC25, RIC1, OSW2, LAM6, GAL2, ALT1, XDJ1, LCL2, REA1, AHP1, MSL5, YLR126C, DIP2, ZRT2, PDC5, PUT1, YLR184W, SKG3,
PWP1, ATG38, CRR1, FRE1, BUR2, BNA5, FAR10, CDD1, CQD2, HSP60, LCB5, TMA7, BOP2, ECI1, NNT1, CTS1, UBC12, CDA1, CDA2, CDC25, YLR317W, MMS22, NMA1, YLR338W, SPO77,
GAS2, RSC2, NMD4, BDF1, SFP1, BLS1, URA4, CAR2, SST2, PAU4, YML131W, ERO1, PHO84, YML119W, NGL3, VPS9, WAR1, HMG1, TCB3, OGG1, CYB2, PRM6, RRN11, UNG1, RAD33,
SPT5, GLO1, VRL1, PLB2, PLB1, ADI1, ANY1, SPO20, MAC1, UBC7, PEX12, RSF1, EIS1, MCM1, CSM3, FET3, VBA1, SNZ1, SPG4, SHH3, SAS2, GID8, GAT2, PSO2, CIN4,
LDO16, DNF3, YMR173W-A, PAI3, FPY1, GCV2, YMR196W, TOM40, RRP5, FUS2, RNA1, ZRC1, ADG3, FAA4, HOR7, YMR253C, TRM732, YMR265C, RSN1, RCE1, CAT8, YKU70, ABZ2, LIP1, NIP1,
DIA1, YMR316C-B, YMR317W, FET4, YMR321C, HXT14, TOS6, PRM1, MET2, BNI1, ALP1, PIK1, CWC25, LAP3, RTT106, SPS18, SPS19, YNL198C, YNL194C, CHS1, DUG3, MRPL19, YGP1, MFA2, MPF1,
YNL134C, FYV6, TEP1, TOM70, DBP2, RAS2, RHO2, APJ1, RPL9B, POR1, NCE103, YNL018C, SIS1, LST8, NRM1, YNR014W, ATP23, MRPL50, HUB1, EGO4, ARC35, AGA1, FPK1, HOL1, YNR064C,
MAN2, AIF1, COS10, YOL162W, YOL160W, YOL159C-A, CSS3, ZPS1, FRE7, GRE2, DCP1, RIB4, GAS4, MDH2, MCH4, RRI2, SHR5, RFC4, SPO21, ATG34, RTG1, RRT8, LDS2, YOL024W, CMK2,
IRC10, PLB3, ALG6, YSP3, AUS1, YOR013W, RTS1, ROD1, HSP10, STI1, RSB1, ASE1, MSA1, ALG8, GYP1, NRT1, ATX2, YOR082C, RGS2, AZF1, RTC5, ORT1, BAG7, THI80, ATG40,
PNS1, DCS2, MPC54, LAS17, SER1, SPR1, NPT1, SPR2, RUD3, HES1, YOR238W, MET7, SSP2, PUS7, OSW1, TRE2, DSE3, TPO4, CAF20, HEM4, TIM18, MUM3, RAX1, CPA1, MCH5,
SPS4, COT1, PMT3, LDB19, MYO2, VMA4, KRE5, UBC11, YOR345C, PYK2, PRT1, PIP2, YOR364W, YOR365C, YOR366W, SCP1, RAD17, ALD4, GDH1, YOR379C, FIT2, FIT3, FRE5, PHR1, SAM3,
PBI1, FUM1, HFI1, RBD2, HUT1, HSP82, NEW1, FLC1, PUS1, RPL7B, DDC1, RSA1, PRM3, SPT14, REV3, SVS1, PET20, SPO19, TAF14, NAN1, HOS3, YPL113C, GDE1, FMP30, EEB1,
SSU1, YPL088W, RPS9A, CWC27, OAZ1, YPL035C, SRL4, TRM44, SMA1, VTC3, TFC8, NCR1, ULA1, CIT3, ICL2, AGC1, YOP1, CSR2, MCM16, SMK1, YPR077C, ISR1, RRG8, CLB5, CTR1,
YPR127W, LOA1, YPR146C, YPR150W, CUR1, GPH1, MET16, BSP1, SMX3, MLC2, AQY1, OPT2, YPR196W, SGE1, AI1, AI2, AI5_BETA, SNR161, SNR84, SNR86, GDH3, BDH1, FLC2, PTA1, CLN3,
YAL037W, FUN19, SNC1, MYO4, LDS1, FUN14, UIP3, YAR030C, YAT1, SWH1, YAR075W, YBL113C, MIX23, SRO77, BNA4, BRN1, SCS22, PRX1, PIN4, RRT1, RIB1, NCL1, ECM15, NTH2, GPI18,
RCR1, GAL10, POA1, FIG1, FAT1, GIP1, REG2, UBP14, TSC3, CNM1, TIP1, HSP26, ECM8, GWT1, ALY2, IML2, PRY1, PSF2, UTP18, YJL068C, BNA3, TDH1, SDH9, YJL043W, MHP1,
NSP1, LOH1, IRC18, SDC25, YBL005W-B, SNR17A, SNR190, SNR14, YLR227W-B, YLR285C-A, DPA10, YMR001C-A, CMC4, SNR18, DGR1, MIP6, MCO10, YAL037C-A, SNR128, 21S_RRNa, SNR32, SNR34, SNR36, SNR40, SNR44,
SNR46, SNR50, SNR52, SNR53, SNR55, SNR57, SNR61, SNR64, YHR214C-B, YNL054W-B, YPR158W-B, SCR1, MIN6, COX26, WIP1, RDN5-1, DPC7, YAL026C-A, YBR126W-B, YDR371C-A, YER084W-A, YER088W-B, YFL021C-A, YHR193C-A, YIL047C-A,
YIR030W-A, YLL047W, YPL222C-A

RNA-seq analysis - WT vs TF Deletion (indirect evidence; James Theoga Raj 2019, PMID 30760525). Strain BY4742. Condition: Grown in SD medium. Transcription factor gene deletion. Genes regulated, sign not stated (903):
SEO1, FLO9, VPS15, FES1, CCZ1, ADH5, RTC2, YSW1, ARA1, APD1, AMN1, ARL1, SSE2, DTR1, YBR197C, BEM1, DER1, FTH1, MET8, YBR220C, ERT1, VVS1, SPO23, POP4, UBX7,
PAF1, DUG2, MRPL27, YBR292C, VBA2, SUL1, MAL31, YCL065W, CHA1, MIC10, KTA1, SPS22, POF1, PDI1, GID7, SRO9, FUS1, FRM2, BUD3, ILV6, CDC10, POL4, SLM5, NPP1, SNT1,
RRT12, IMG2, SRB8, YCR102C, ADH7, AAD3, LRG1, GDH2, NHP2, HEM3, RTN2, YDL199C, GGC1, ARF1, YDL186W, AIT1, PCL9, DLD1, PAR32, GLT1, DHH1, DMO2, NOP14, BPL1, RDI1,
STF1, IWR1, YDL114W, NDE2, MRK1, RAD59, YDL057W, YDL050C, KNH1, STP4, GPR1, MRX9, YDL026W, GPD1, GPM2, APC11, RMD1, RCR2, GAL3, SNQ2, GCV1, MRH1, YDR042C, BAP3, PAA1,
TPS2, RAD55, PDC2, AFR1, VTC5, UBC13, TMS1, FOB1, INO2, SAC6, VPS61, SAN1, KGD2, HSP42, NVJ3, UPS3, CPP2, SPR28, AMD2, PEX5, YDR248C, MET32, HSP78, DON1, TLD1,
PHM6, SSD1, GPI11, SUM1, HIM1, MRPL35, UTP4, GPI8, HXT7, YPQ2, GGA1, YPR1, SDH6, ARO10, COI1, NKP1, EFT2, RVS167, DIT2, DIT1, RRP17, SSN2, UTP6, STP1, SDC1,
VPS52, PLM2, LPP1, GNP1, SPS2, SPS1, QCR7, HSP31, FIT1, FDC1, YDR541C, SIT1, SOM1, PCM1, SDD1, AFG1, HYP2, MCM3, ECM10, BUD16, YEL028W, TIM9, VAB2, YEA4, NUG1,
TIR1, YAT2, FCY21, FCY22, ICL1, RGI1, TDA2, AIM9, UTP7, YER084W, LDM1, YER091C-A, PUP3, UBC6, SSA4, NUP157, MAM1, SPR6, DSE1, RSP5, PMD1, GLC7, MAG1, TMT1, YER187W,
YER188W, COS4, SNZ3, YFL040W, MIL1, RIM15, HAC1, GYP8, HSP12, YFL012W-A, YFL012W, HXT10, AUA1, CDC4, MSH4, YFR006W, YFR012W-A, GSY1, CSS2, PES4, RRT5, BNA6, RMD8, RPN12, IRC7,
HXK2, HFM1, YGL230C, MTC3, YGL204C, TPN1, YGL185C, STR3, MPT5, SPO74, YGL159W, AMS1, RRT6, GPI10, YGL138C, MET13, ARO5, MF(ALPHA)2, SGF73, MRH4, PYC1, DST1, YGL039W, PNC1, MIG1,
STT3, BIL2, ERG26, UGA1, YGR026W, GSC2, TIM21, CAX4, BUD9, NQM1, MUP1, SPR3, SPT4, VHT1, ROM1, YGR079W, PDC6, ASK10, YGR130C, FHN1, VPS62, BTN2, THI4, YGR153W, GTO1,
TIF4631, MSM1, TDA10, TOS2, AMA1, YGR226C, BNS1, PEX21, MPC3, SOL4, GND2, RAD2, TNA1, YGR266W, YGR273C, RTT102, SCW4, YOR1, COS8, DFP4, VMR1, SBP1, AIM17, SHU1, NEM1,
TIM10, ERG11, YSC83, ARG4, ECM12, MYO1, SLT2, YHR033W, SRB2, YHK8, RSC30, IRE1, RTC3, YNG2, HXT4, TRA1, GRE3, NDT80, ANS1, SPL2, ARO9, YHR138C, SPS100, CHS7, LAM1,
FMO1, RGD3, SSP1, PFS1, MDM31, PHO12, IMD2, SMU2, AIM20, ESL1, AXL2, VHS2, STH1, QDR1, RPI1, PRM5, SLM1, LYS12, SDS3, CAB2, SPO22, YIL067C, RNR3, PKP1, PRM2,
BCY1, ATG45, GAT4, DAL1, DAL4, DAL2, DCG1, DAL3, IRC24, GTT1, HXT9, YJL218W, LAA1, YJL195C, SOP4, ATG36, SET2, TPK1, JJJ2, PIR5, CIS3, FAR1, SSY5, INO1, SFH5,
ROQ1, SAG1, POL31, TDH2, BNA1, GEF1, TAH11, PTK2, CCT5, LIA1, OPI3, BNA2, YJR079W, YJR096W, YUH1, LIH1, DMO1, RSF2, STR2, DAN1, PGU1, AAD10, MCH2, SRY1, URA1,
OXP1, PEX1, FAT3, ASH1, YKL169C, ELF1, DBR1, AVT3, RPT1, APL2, RMA1, DGR2, OAC1, SBA1, ABF1, HAP4, YKL107W, SEG2, MBR1, MDH1, MSN4, NUP120, MDM35, LPX2, MAE1,
MAK11, PUT3, BYE1, PAP1, FPT1, YKR015C, IRS4, NTR2, SPO14, YKR033C, DAL80, YSR3, MET1, ECM4, SRL3, AYT1, MHT1, MMP1, HSU1, JLP1, YLL056C, YBT1, KNS1, PUF3, YEH1,
PSR1, COX17, MMM1, SPO75, ORC3, RTT109, THI73, IRC25, RIC1, OSW2, LAM6, GAL2, ALT1, XDJ1, LCL2, REA1, AHP1, MSL5, YLR126C, DIP2, ZRT2, PDC5, PUT1, YLR184W, SKG3,
PWP1, ATG38, CRR1, FRE1, BUR2, BNA5, FAR10, CDD1, CQD2, HSP60, LCB5, TMA7, BOP2, ECI1, NNT1, CTS1, UBC12, CDA1, CDA2, CDC25, YLR317W, MMS22, NMA1, YLR338W, SPO77,
GAS2, RSC2, NMD4, BDF1, SFP1, BLS1, URA4, CAR2, SST2, PAU4, YML131W, ERO1, PHO84, YML119W, NGL3, VPS9, WAR1, HMG1, TCB3, OGG1, CYB2, PRM6, RRN11, UNG1, RAD33,
SPT5, GLO1, VRL1, PLB2, PLB1, ADI1, ANY1, SPO20, MAC1, UBC7, PEX12, RSF1, EIS1, MCM1, CSM3, FET3, VBA1, SNZ1, SPG4, SHH3, SAS2, GID8, GAT2, PSO2, CIN4,
LDO16, DNF3, YMR173W-A, PAI3, FPY1, GCV2, YMR196W, TOM40, RRP5, FUS2, RNA1, ZRC1, ADG3, FAA4, HOR7, YMR253C, TRM732, YMR265C, RSN1, RCE1, CAT8, YKU70, ABZ2, LIP1, NIP1,
DIA1, YMR316C-B, YMR317W, FET4, YMR321C, HXT14, TOS6, PRM1, MET2, BNI1, ALP1, PIK1, CWC25, LAP3, RTT106, SPS18, SPS19, YNL198C, YNL194C, CHS1, DUG3, MRPL19, YGP1, MFA2, MPF1,
YNL134C, FYV6, TEP1, TOM70, DBP2, RAS2, RHO2, APJ1, RPL9B, POR1, NCE103, YNL018C, SIS1, LST8, NRM1, YNR014W, ATP23, MRPL50, HUB1, EGO4, ARC35, AGA1, FPK1, HOL1, YNR064C,
MAN2, AIF1, COS10, YOL162W, YOL160W, YOL159C-A, CSS3, ZPS1, FRE7, GRE2, DCP1, RIB4, GAS4, MDH2, MCH4, RRI2, SHR5, RFC4, SPO21, ATG34, RTG1, RRT8, LDS2, YOL024W, CMK2,
IRC10, PLB3, ALG6, YSP3, AUS1, YOR013W, RTS1, ROD1, HSP10, STI1, RSB1, ASE1, MSA1, ALG8, GYP1, NRT1, ATX2, YOR082C, RGS2, AZF1, RTC5, ORT1, BAG7, THI80, ATG40,
PNS1, DCS2, MPC54, LAS17, SER1, SPR1, NPT1, SPR2, RUD3, HES1, YOR238W, MET7, SSP2, PUS7, OSW1, TRE2, DSE3, TPO4, CAF20, HEM4, TIM18, MUM3, RAX1, CPA1, MCH5,
SPS4, COT1, PMT3, LDB19, MYO2, VMA4, KRE5, UBC11, YOR345C, PYK2, PRT1, PIP2, YOR364W, YOR365C, YOR366W, SCP1, RAD17, ALD4, GDH1, YOR379C, FIT2, FIT3, FRE5, PHR1, SAM3,
PBI1, FUM1, HFI1, RBD2, HUT1, HSP82, NEW1, FLC1, PUS1, RPL7B, DDC1, RSA1, PRM3, SPT14, REV3, SVS1, PET20, SPO19, TAF14, NAN1, HOS3, YPL113C, GDE1, FMP30, EEB1,
SSU1, YPL088W, RPS9A, CWC27, OAZ1, YPL035C, SRL4, TRM44, SMA1, VTC3, TFC8, NCR1, ULA1, CIT3, ICL2, AGC1, YOP1, CSR2, MCM16, SMK1, YPR077C, ISR1, RRG8, CLB5, CTR1,
YPR127W, LOA1, YPR146C, YPR150W, CUR1, GPH1, MET16, BSP1, SMX3, MLC2, AQY1, OPT2, YPR196W, SGE1, AI1, AI2, AI5_BETA, SNR161, SNR84, SNR86, GDH3, BDH1, FLC2, PTA1, CLN3,
YAL037W, FUN19, SNC1, MYO4, LDS1, FUN14, UIP3, YAR030C, YAT1, SWH1, YAR075W, YBL113C, MIX23, SRO77, BNA4, BRN1, SCS22, PRX1, PIN4, RRT1, RIB1, NCL1, ECM15, NTH2, GPI18,
RCR1, GAL10, POA1, FIG1, FAT1, GIP1, REG2, UBP14, TSC3, CNM1, TIP1, HSP26, ECM8, GWT1, ALY2, IML2, PRY1, PSF2, UTP18, YJL068C, BNA3, TDH1, SDH9, YJL043W, MHP1,
NSP1, LOH1, IRC18, SDC25, YBL005W-B, SNR17A, SNR190, SNR14, YLR227W-B, YLR285C-A, DPA10, YMR001C-A, CMC4, SNR18, DGR1, MIP6, MCO10, YAL037C-A, SNR128, 21S_RRNa, SNR32, SNR34, SNR36, SNR40, SNR44,
SNR46, SNR50, SNR52, SNR53, SNR55, SNR57, SNR61, SNR64, YHR214C-B, YNL054W-B, YPR158W-B, SCR1, MIN6, COX26, WIP1, RDN5-1, DPC7, YAL026C-A, YBR126W-B, YDR371C-A, YER084W-A, YER088W-B, YFL021C-A, YHR193C-A, YIL047C-A,
YIR030W-A, YLL047W, YPL222C-A

Systematic name: YMR021C
Product: Mac1p
